# Rho1 guanine nucleotide exchange factor TUS1 (TUS1, YLR425W, UniProt Q06412); also called TOR unique function suppressor protein 1

Organism: Saccharomyces cerevisiae S288C
General function: signal transduction
Specific function: Guanine nucleotide-exchange factor (GEF) for RHO1 that stimulates the exchange of RHO1 GDP-bound form into GTP-bound form. Required for signaling of cell wall defects to RHO1.

## Pathways
Stress-activated signalling pathways: cell wall stress test 1 (PW007861)

## Gene Ontology
Function: signal transduction; fungal-type cell wall organization; cellular bud neck; incipient cellular bud site; Rho guanyl-nucleotide exchange factor activity; regulation of Rho protein signal transduction